ZEB2 (zinc finger E-box binding homeobox 2)
Homo sapiens, CollecTRI

Content: signed transcription factor to target gene interactions collected from curated and text-mined resources

Activated targets (11):
- ANGPT1 (angiopoietin 1): ExTRI, NTNU curated; PMID 21355089
- CDH11 (cadherin 11): ExTRI, NTNU curated; PMID 24130169
- ESR1 (estrogen receptor 1): ExTRI, NTNU curated; PMID 24771346
- FN1 (fibronectin 1): GEREDB; PMID 19806322
- FOXE3 (forkhead box E3): ExTRI, NTNU curated; PMID 16162653
- ITGA5 (integrin subunit alpha 5): ExTRI, NTNU curated, TRRUST; PMID 22227038, 24130169
- MITF (melanocyte inducing transcription factor): GOA; PMID 24769727
- MMP1 (matrix metallopeptidase 1): ExTRI, NTNU curated; PMID 21236582
- MMP2 (matrix metallopeptidase 2): ExTRI, GEREDB, NTNU curated; PMID 15742334, 16391805
- POU5F1 (POU class 5 homeobox 1): TRRUST; PMID 23049906
- VIM (vimentin): ExTRI, GEREDB, NTNU curated, TRRUST; PMID 16568083, 17615296, 19806322, 22227038

Repressed targets (14):
- ALPL (alkaline phosphatase, biomineralization associated): GEREDB, NTNU curated; PMID 11477103, 19424592
- CCND1 (cyclin D1): NTNU curated; PMID 19424592
- CDH1 (cadherin 1): DoRothEA-A, ExTRI, HTRI, NTNU curated, SIGNOR, TRRUST; PMID 11430829, 12508111, 12714599, 12761851, 15026811, 15311212, 16061479, 16273209, 16862183, 17043655, 17615296, 17655524 and 10 more
- CLDN4 (claudin 4): NTNU curated; PMID 19424592
- COL1A2 (collagen type I alpha 2 chain): ExTRI, NTNU curated; PMID 21236582
- CXADR (CXADR cell adhesion molecule): TRRUST; PMID 10487759
- ESRP2 (epithelial splicing regulatory protein 2): ExTRI, NTNU curated; PMID 22037216
- GJA1 (gap junction protein alpha 1): ExTRI, GEREDB, NTNU curated; PMID 21079000
- MEOX2 (mesenchyme homeobox 2): GEREDB, GOA, SIGNOR, TRRUST; PMID 20516212
- MIR429 (microRNA 429): NTNU curated; PMID 19424592
- OXTR (oxytocin receptor): ExTRI, GEREDB, NTNU curated; PMID 21079000
- SFRP1 (secreted frizzled related protein 1): ExTRI, GEREDB, NTNU curated; PMID 17644613, 19424592
- TERT (telomerase reverse transcriptase): GOA, NTNU curated; PMID 12837246, 19424592
- ZEB1 (zinc finger E-box binding homeobox 1): GOA; PMID 24769727

Targets with no sign in the literature, counted as activated by default (5):
- CDH17 (cadherin 17): ExTRI; PMID 16996643
- CDH2 (cadherin 2): ExTRI, NTNU curated; PMID 17615296
- EHMT2 (euchromatic histone lysine methyltransferase 2): IntAct; PMID 26028330
- MTA3 (metastasis associated 1 family member 3): IntAct; PMID 26028330
- VDR (vitamin D receptor): ExTRI, NTNU curated, SIGNOR; PMID 11432806, 19502595
